Thermodynamics of the reactions of ornithine carbamoyltransferase (EC 2.1.3.3), NIST TECRDB

carbamoyl phosphate(aq) + L-ornithine(aq) = L-citrulline(aq) + orthophosphate(aq)
  Reichard P.; Acta Chem. Scand.; 11 523 (1957). Method: radioactivity. Buffer: Tris (0.1 mol dm-3).
  - K' 100000, T 310.15 K, pH 7.4, rating C